SynGO synapse annotation of Sv2c
GO-CAM causal activity model. Organism: Rattus norvegicus.
Rationale: SV2C identified in purified SV fraction (Table I). 19/01/2021 Dnyanada: PMID: 31959215 added to this annotation uses immunoEM data to demonstrate localisation of SV2 to synaptic vesicles. The anti-SV2 antibody used in the study is not isoform-specific and was added to the additional literature field for all SV2 CC annotations.. Experimental description: Result section, First sentence: To isolate docking complexes from RAT brain, we first prepared synaptosomes and subjected them to limited proteolysis to dissociate pre- and postsynaptic membranes
Gene products: Sv2c

Annotated activities:
1. activity of Sv2c [PMID 23622064]
   occurs in: synaptic vesicle membrane (part of cerebral hemisphere) [PMID 23622064]